Perturbed thyroid hormone homeostasis leading to developmental neurotoxicity
Organism: Homo sapiens. WikiPathways WP5517.
Classified as: neurodevelopmental disorder pathway; neuron; oligodendrocyte

The Adverse Outcome Pathway (AOP) for thyroid hormone-mediated neurodevelopmental adversities describes how disruptions in thyroid hormone homeostasis lead to impaired neurodevelopment. It begins with molecular initiating events (MIEs) such as altered thyroid hormone transport, metabolism, or receptor signaling, affecting key players like MCT8 (SLCO1A2), OATP1C1 (SLCO1C1), and thyroid hormone receptors (TRα1). These disruptions impair cellular processes essential for neurodevelopment, including myelination, synaptogenesis, and neural network formation, particularly in astrocytes, neurons, and oligodendrocytes. As a result, key events (KEs) such as reduced thyroid hormone availability in the brain, altered neuronal differentiation, and impaired synaptic function occur, ultimately leading to adverse outcomes like cognitive deficits and neurodevelopmental disorders.

Steps of the pathway (the order is not curated; it follows the arrows of the diagram):
1. Decreased T3/T4 availability -> Decreased membrane transport of T3
2. Decreased membrane transport of T3 -> Reduced levels of intracellular T3
3. Decreased membrane transport of T3 is linked to SLCO1A2
4. Decreased membrane transport of T3 is linked to SLCO1C1
5. Decreased membrane transport of T3 is linked to SLCO3A1
6. Decreased membrane transport of T3 is linked to SLCO4A1
7. Decreased membrane transport of T3 is linked to SLC7A5
8. Decreased membrane transport of T3 is linked to SLC7A8
9. Decreased membrane transport of T3 is linked to SLC16A2
10. Decreased membrane transport of T3 is linked to SLC16A10
11. Reduced levels of intracellular T3 -> Reduced activation TRa1
12. Reduced activation TRa1 -> Reduced levels of BDNF
13. Reduced levels of BDNF -> Decreased synaptogenesis
14. Decreased synaptogenesis -> Decreased network formation
15. Decreased network formation -> Decreased cognition
16. Reduced activation TRa1 -> Decreased cell proliferation
17. Reduced activation TRa1 -> Altered myelin gene expression
18. Decreased cell proliferation -> Hypomyelination
19. Hypomyelination -> Decreased axon insulation
20. Hypomyelination is linked to [Oligodendrocyte specification and differentiation, leading to myelin components for CNS]
21. Decreased axon insulation -> Decreased neural network communication
22. Decreased neural network communication -> Abnormal white matter
23. Abnormal white matter -> Decreased cognition
24. Abnormal white matter -> Decreased motor function
25. Altered myelin gene expression -> Hypomyelination
26. [BDNF signaling pathway] is linked to Reduced levels of BDNF
27. [Hippocampal synaptogenesis and neurogenesis] is linked to Decreased synaptogenesis
28. [Cell cycle] is linked to Decreased cell proliferation
29. [Oligodendrocyte specification and differentiation, leading to myelin components for CNS] is linked to Altered myelin gene expression

Gene products (8): SLC16A2, SLCO1C1, SLCO3A1, SLCO4A1, SLCO1A2, SLC7A5, SLC7A8, SLC16A10

Linked pathways: Hippocampal synaptogenesis and neurogenesis; BDNF signaling pathway; Oligodendrocyte specification and differentiation, leading to myelin components for CNS; Cell cycle
Diagram labels: Neuron; Oligodendrocyte
References:
- Dierichs NTOM et al. (2025) Mechanisms of developmental neurotoxicity mediated by perturbed thyroid hormone homeostasis in the brain: an adverse outcome pathway network. Crit Rev Toxicol. PMID 40062460